# anthraniloyl-CoA:malonyl-CoA anthraniloyltransferase
KEGG reaction R11587

[Equation]
S-Anthraniloyl-L-cysteinyl-protein + Malonyl-CoA <=> (2-Aminobenzoyl)acetyl-CoA + CO2 + S-Anthraniloyl-L-cysteinyl-protein

[Compounds]
  CO2 (C00011, CO2)
  Malonyl-CoA (C00083, C24H38N7O19P3S)
  (2-Aminobenzoyl)acetyl-CoA (C21452, C30H43N8O18P3S)
  S-Anthraniloyl-L-cysteinyl-protein (C21488, C10H11N2O2SR)

[Pathways]
  Phenazine biosynthesis (map00405)
  Biosynthesis of secondary metabolites (map01110)

[Enzymes]
  anthraniloyl-CoA anthraniloyltransferase (EC 2.3.1.262)

[Orthologs]
  anthraniloyl-CoA anthraniloyltransferase (pqsD, K18003)

[Comment]
  the second step of two-step reaction (see R11588, R11586+R11587)

[Cross-references]
  RHEA: 38546
